MNXR175647: IP3 phosphatase

Reaction: PHOSPHATIDYL-MYO-INOSITOL-45-BISPHOSPHA + H2O = CPD-1108 + phosphate
Mass and charge balanced.
Compounds:
- PHOSPHATIDYL-MYO-INOSITOL-45-BISPHOSPHA (MNXM600107; seedM:cpd27788), C11H14O19P3*2, charge -5, SMILES [*]C(=O)OC[C@H](COP(=O)([O-])O[C@@H]1[C@H](O)[C@H](O)[C@@H](OP(=O)([O-])[O-])[C@H](OP(=O)([O-])[O-])[C@H]1O)OC([*])=O
- H2O (WATER; mnx:WATER), H2O, charge 0, SMILES [H]O[H]
- CPD-1108 (MNXM727360; seedM:cpd22880), C11H15O16P2*2, charge -3, SMILES [*]C(=O)OC[C@H](COP(=O)([O-])O[C@H]1[C@H](O)[C@@H](O)[C@H](OP(=O)([O-])[O-])[C@@H](O)[C@H]1O)OC([*])=O
- phosphate (MNXM9; chebi:43474), HO4P, charge -2, SMILES [H]OP(=O)([O-])[O-]
EC numbers: 3.1.3.36 (phosphoinositide 5-phosphatase)

The same reaction in each source database:
- ModelSEED rxn20580 (IP3 phosphatase; PHOSPHATIDYLINOSITOL-BISPHOSPHATASE-RXN.c; PtdIns(4,5)P2 phosphatase; diphosphoinositide phosphatase; inositol 1,4,5-triphosphate 5-phosphomonoesterase; inositol triphosphate 5-phosphomonoesterase; phosphatidyl-inositol-bisphosphate phosphatase; phosphatidyl-myo-inositol-4,5-bisphosphate 4-phosphohydrolase; phosphatidyl-myo-inositol-4,5-bisphosphate phosphatase; phosphatidylinositol 4,5-bisphosphate phosphatase; phosphatidylinositol-bisphosphatase; phosphoinositide 5-phosphatase; polyphosphoinositol lipid 5-phosphatase; triphosphoinositide phosphatase; triphosphoinositide phosphomonoesterase; type II inositol polyphosphate 5-phosphatase): H2O + PHOSPHATIDYL-MYO-INOSITOL-45-BISPHOSPHA = Phosphate + CPD-1108
- ModelSEED rxn20581 (IP3 phosphatase; PHOSPHATIDYLINOSITOL-BISPHOSPHATASE-RXN.n; PtdIns(4,5)P2 phosphatase; diphosphoinositide phosphatase; inositol 1,4,5-triphosphate 5-phosphomonoesterase; inositol triphosphate 5-phosphomonoesterase; phosphatidyl-inositol-bisphosphate phosphatase; phosphatidyl-myo-inositol-4,5-bisphosphate 4-phosphohydrolase; phosphatidyl-myo-inositol-4,5-bisphosphate phosphatase; phosphatidylinositol 4,5-bisphosphate phosphatase; phosphatidylinositol-bisphosphatase; phosphoinositide 5-phosphatase; polyphosphoinositol lipid 5-phosphatase; triphosphoinositide phosphatase; triphosphoinositide phosphomonoesterase; type II inositol polyphosphate 5-phosphatase): H2O + PHOSPHATIDYL-MYO-INOSITOL-45-BISPHOSPHA = Phosphate + CPD-1108
